3,4,8,9,10-pentahydroxy-6-oxobenzo[c]chromene-1-carboxylate (cpd34162) in ModelSEED biochemistry

formula C14H6O9, charge -2, mass 319.204; SMILES O=C([O-])c1cc(O)c(O)c2oc(=O)c3cc(O)c(O)c([O-])c3c12; InChIKey FLZGFQFYDGHWLR-UHFFFAOYSA-L

MetaCyc CPD-20717

Formed in:
- H2O + Ellagic acid <=> 3,4,8,9,10-pentahydroxy-6-oxobenzo[c]chromene-1-carboxylate (rxn44629)
Consumed in:
- H+ + 3,4,8,9,10-pentahydroxy-6-oxobenzo[c]chromene-1-carboxylate <=> CO2 + urolithin M5 (rxn45846)